Reaction: NADPH + Glyoxal <-> Glycolaldehyde + NADP+ (SABIO-RK)

Homo sapiens: aldehyde reductase (EC 1.1.1.21).
  - NADPH + Glyoxal => Glycolaldehyde + NADP+; rate law Sequential ordered Bi Bi; recombinant; pH 7, 25 °C; concentration(NADPH) 0.0001 M, kcat/Km(Glyoxal) 5000 M^-1 s^-1, kcat 2.567 s^-1, Km(Glyoxal) 0.000514 M